Organism: Homo sapiens
Source: UniProt family, family

Members (54):
- BDH1, BDH2, CBR1, CBR3, CBR4, DCXR, DECR1, DECR2, DHRS1, DHRS11, DHRS12, DHRS13, DHRS2, DHRS3, DHRS4, DHRS4L1, DHRS4L2, DHRS7, DHRS7B, DHRS7C, DHRS9, DHRSX, HPGD, HSD11B1, HSD11B1L, HSD11B2, HSD17B1, HSD17B10, HSD17B11, HSD17B12, HSD17B13, HSD17B14, HSD17B2, HSD17B3, HSD17B4, HSD17B6, HSD17B7, HSD17B8, HSDL1, HSDL2, KDSR, PECR, QDPR, RDH10, RDH11, RDH12, RDH13, RDH14, RDH16, RDH5
- RDH8, SDR16C5, SDR9C7, WWOX

Category: Short-chain dehydrogenases/reductases (SDR)